IMP biosynthesis via de novo pathway in Escherichia coli O157:H7

Class: Purine metabolism

Sub-pathway: N(1)-(5-phospho-D-ribosyl)glycinamide from 5-phospho-alpha-D-ribose 1-diphosphate
Step 2 of 2: Phosphoribosylamine--glycine ligase, gene purD (Z5582), UniProt Q8X612, EC 6.3.4.13
  5-phospho-beta-D-ribosylamine + glycine + ATP = N(1)-(5-phospho-beta-D-ribosyl)glycinamide + ADP + phosphate + H(+) [RHEA:17453]
  Cofactors: Mg(2+), Mn(2+)
  Evidence for the pathway: by sequence model

Sub-pathway: N(2)-formyl-N(1)-(5-phospho-D-ribosyl)glycinamide from N(1)-(5-phospho-D-ribosyl)glycinamide (formate route)
Step 1 of 1: Formate-dependent phosphoribosylglycinamide formyltransferase, gene purT (Z2901), UniProt Q8XCJ9, EC 6.3.1.21
  N(1)-(5-phospho-beta-D-ribosyl)glycinamide + formate + ATP => N(2)-formyl-N(1)-(5-phospho-beta-D-ribosyl)glycinamide + ADP + phosphate + H(+) [RHEA:24829]
  Evidence for the pathway: by sequence model

Sub-pathway: 5-amino-1-(5-phospho-D-ribosyl)imidazole from N(2)-formyl-N(1)-(5-phospho-D-ribosyl)glycinamide
Step 1 of 2: Phosphoribosylformylglycinamidine synthase, gene purL (Z3835), UniProt Q8XA46, EC 6.3.5.3
  N(2)-formyl-N(1)-(5-phospho-beta-D-ribosyl)glycinamide + L-glutamine + ATP + H2O = 2-formamido-N(1)-(5-O-phospho-beta-D-ribosyl)acetamidine + L-glutamate + ADP + phosphate + H(+) [RHEA:17129]
  Location: Cytoplasm
  Evidence for the pathway: by sequence model
Step 2 of 2: Phosphoribosylformylglycinamidine cyclo-ligase, gene purM (Z3762), UniProt Q8XAC5, EC 6.3.3.1
  2-formamido-N(1)-(5-O-phospho-beta-D-ribosyl)acetamidine + ATP = 5-amino-1-(5-phospho-beta-D-ribosyl)imidazole + ADP + phosphate + H(+) [RHEA:23032]
  Location: Cytoplasm
  Evidence for the pathway: by sequence model

Sub-pathway: 5-amino-1-(5-phospho-D-ribosyl)imidazole-4-carboxylate from 5-amino-1-(5-phospho-D-ribosyl)imidazole (N5-CAIR route)
Step 2 of 2: N5-carboxyaminoimidazole ribonucleotide mutase, gene purE (Z0678), UniProt P0AG19, EC 5.4.99.18
  5-carboxyamino-1-(5-phospho-D-ribosyl)imidazole + H(+) = 5-amino-1-(5-phospho-D-ribosyl)imidazole-4-carboxylate [RHEA:13193]
  Evidence for the pathway: by sequence model

Sub-pathway: 5-amino-1-(5-phospho-D-ribosyl)imidazole-4-carboxamide from 5-amino-1-(5-phospho-D-ribosyl)imidazole-4-carboxylate
Step 1 of 2: Phosphoribosylaminoimidazole-succinocarboxamide synthase, gene purC (Z3735), UniProt P0A7D9, EC 6.3.2.6
  5-amino-1-(5-phospho-D-ribosyl)imidazole-4-carboxylate + L-aspartate + ATP = (2S)-2-[5-amino-1-(5-phospho-beta-D-ribosyl)imidazole-4-carboxamido]succinate + ADP + phosphate + 2 H(+) [RHEA:22628]

Sub-pathway: 5-formamido-1-(5-phospho-D-ribosyl)imidazole-4-carboxamide from 5-amino-1-(5-phospho-D-ribosyl)imidazole-4-carboxamide (10-formyl THF route)
Step 1 of 1: Bifunctional purine biosynthesis protein PurH, gene purH (Z5583), UniProt Q8X611, EC 2.1.2.3, 3.5.4.10
  (6R)-10-formyltetrahydrofolate + 5-amino-1-(5-phospho-beta-D-ribosyl)imidazole-4-carboxamide = 5-formamido-1-(5-phospho-D-ribosyl)imidazole-4-carboxamide + (6S)-5,6,7,8-tetrahydrofolate [RHEA:22192]
  IMP + H2O = 5-formamido-1-(5-phospho-D-ribosyl)imidazole-4-carboxamide [RHEA:18445]
  Evidence for the pathway: by sequence model

Sub-pathway: IMP from 5-formamido-1-(5-phospho-D-ribosyl)imidazole-4-carboxamide
Step 1 of 1: Bifunctional purine biosynthesis protein PurH, gene purH (Z5583), UniProt Q8X611, EC 2.1.2.3, 3.5.4.10
  (6R)-10-formyltetrahydrofolate + 5-amino-1-(5-phospho-beta-D-ribosyl)imidazole-4-carboxamide = 5-formamido-1-(5-phospho-D-ribosyl)imidazole-4-carboxamide + (6S)-5,6,7,8-tetrahydrofolate [RHEA:22192]
  IMP + H2O = 5-formamido-1-(5-phospho-D-ribosyl)imidazole-4-carboxamide [RHEA:18445]
  Evidence for the pathway: by sequence model
